Curated chemical-gene interactions, Comparative Toxicogenomics Database (part 34 of 37)
Organism: Rattus norvegicus

- the compound results in increased negative regulation of progesterone secretion, in Serum (PMID 29777495)
- the compound results in increased negative regulation of progesterone secretion, in Blood, Plasma (PMID 37448361)
- Plant Extracts inhibits the reaction [the compound results in increased negative regulation of progesterone secretion], in Serum (PMID 29777495)
- the compound results in increased negative regulation of protein kinase C signaling, in Hippocampus (PMID 32380187)
- 18alpha-glycyrrhetinic acid inhibits the reaction [the compound results in increased negative regulation of superoxide dismutase activity], in Brain (PMID 35699857)
- 4-nonylphenol inhibits the reaction [the compound results in increased negative regulation of superoxide dismutase activity], in Testis (PMID 30228064)
- [the compound co-treated with 4-nonylphenol] results in increased negative regulation of superoxide dismutase activity, in Testis (PMID 30228064)
- [the compound co-treated with Dietary Fats] results in increased negative regulation of superoxide dismutase activity, in Blood, Serum (PMID 35945320)
- the compound results in increased negative regulation of superoxide dismutase activity, in Testis (PMID 30228064, 39549767)
- the compound results in increased negative regulation of superoxide dismutase activity, in Brain (PMID 34505250, 35699857)
- Calcitriol inhibits the reaction [the compound results in increased negative regulation of superoxide dismutase activity], in Granulosa Cells, Cells, Cultured (PMID 30194976)
- [Dibutyl Phthalate co-treated with the compound co-treated with Diethylhexyl Phthalate] results in increased negative regulation of superoxide dismutase activity, in Testis (PMID 33348264)
- Grape Seed Proanthocyanidins inhibits the reaction [the compound results in increased negative regulation of superoxide dismutase activity], in Brain (PMID 34505250)
- Sodium Selenite inhibits the reaction [the compound results in increased negative regulation of superoxide dismutase activity], in Testis (PMID 39549767)
- the compound results in increased negative regulation of testosterone biosynthetic process, in Testis (PMID 29940534)
- the compound analog results in increased negative regulation of testosterone secretion, in Leydig Cells (PMID 35810996)
- the compound results in increased negative regulation of testosterone secretion, in Plasma (PMID 29940534)
- the compound results in increased negative regulation of testosterone secretion, in Serum (PMID 29777495, 30228064, 35005817)
- the compound results in increased negative regulation of testosterone secretion, in Blood, Serum (PMID 37682394)
- Plant Extracts inhibits the reaction [the compound results in increased negative regulation of testosterone secretion], in Serum (PMID 29777495)
- trestolone inhibits the reaction [the compound analog results in increased negative regulation of testosterone secretion], in Leydig Cells (PMID 35810996)
- Zinc Oxide inhibits the reaction [the compound results in increased negative regulation of testosterone secretion], in Blood, Serum (PMID 37682394)
- the compound promotes the reaction [Diethylhexyl Phthalate results in increased negative regulation of thyroid hormone generation], in Blood, Serum (PMID 32681327)
- the compound results in increased negative regulation of thyroid hormone generation, in Serum (PMID 29305326)
- the compound results in increased negative regulation of thyroid hormone generation, in Blood, Serum (PMID 37682394)
- [the compound results in increased negative regulation of thyroid hormone generation] which results in decreased secretion of Thyroxine, in Serum (PMID 29305326)
- [Diethylhexyl Phthalate co-treated with the compound] results in increased negative regulation of thyroid hormone generation, in Blood, Serum (PMID 32681327)
- Zinc Oxide inhibits the reaction [the compound results in increased negative regulation of thyroid hormone generation], in Blood, Serum (PMID 37682394)
- the compound affects neurogenesis, in Fetus, Hypothalamus, Cells, Cultured (PMID 17761398)
- the compound inhibits the reaction [WNT3A protein results in increased neurogenesis], in Hippocampus, Neural Stem Cells, Cells, Cultured (PMID 25381574)
- the compound promotes the reaction [DKK1 protein results in decreased neurogenesis], in Hippocampus, Neural Stem Cells, Cells, Cultured (PMID 25381574)
- the compound results in decreased neurogenesis, in Hippocampus (PMID 25963729)
- the compound results in decreased neurogenesis, in Hippocampus, Neural Stem Cells, Cells, Cultured (PMID 25381574)
- the compound results in decreased neurogenesis, in Frontal Lobe, Neurons (PMID 35560535)
- Curcumin inhibits the reaction [the compound results in decreased neurogenesis], in Hippocampus (PMID 25963729)
- [the compound affects regulation of cell size] which results in decreased neuronal cell body, in Hippocampus, Neurons (PMID 33441873)
- the compound results in decreased neuron differentiation, in Neural Stem Cells, Cells, Cultured (PMID 25963729)
- the compound results in decreased neuron differentiation, in Neural Stem Cells, Oligodendroglia, Cells, Cultured (PMID 25084756)
- [Curcumin co-treated with Lithium Chloride] inhibits the reaction [the compound results in decreased neuron differentiation], in Neural Stem Cells, Cells, Cultured (PMID 25963729)
- Curcumin inhibits the reaction [the compound results in decreased neuron differentiation], in Neural Stem Cells, Cells, Cultured (PMID 25963729)
- DKK1 protein inhibits the reaction [Curcumin inhibits the reaction [the compound results in decreased neuron differentiation]], in Neural Stem Cells, Cells, Cultured (PMID 25963729)
- DKK1 protein promotes the reaction [the compound results in decreased neuron differentiation], in Neural Stem Cells, Cells, Cultured (PMID 25963729)
- GSK3B mutant form inhibits the reaction [the compound results in decreased neuron differentiation], in Neural Stem Cells, Cells, Cultured (PMID 25963729)
- Lithium Chloride inhibits the reaction [the compound results in decreased neuron differentiation], in Neural Stem Cells, Cells, Cultured (PMID 25963729)
- the compound results in increased neuron projection arborization, in Hippocampus, Neurons (PMID 33441873)
- the compound results in increased neuron projection extension, in Hippocampus, Neurons (PMID 33441873)
- the compound affects nitric oxide biosynthetic process, in Hippocampus (PMID 32629208)
- the compound results in increased nitric oxide biosynthetic process, in Blood, Cell Line, Tumor (PMID 22446810)
- Phytochemicals inhibits the reaction [the compound results in increased nitric oxide biosynthetic process], in Blood, Cell Line, Tumor (PMID 22446810)
- Acetylcysteine inhibits the reaction [[the compound affects nitric oxide metabolic process] which results in increased abundance of Nitric Oxide], in Kidney (PMID 30641872)
- Acetylcysteine inhibits the reaction [[the compound affects nitric oxide metabolic process] which results in increased abundance of Nitric Oxide], in Liver (PMID 30641872)
- astragaloside A inhibits the reaction [[the compound affects nitric oxide metabolic process] which results in increased abundance of Nitric Oxide], in Prefrontal Cortex (PMID 34434659)
- astragaloside A inhibits the reaction [[the compound affects nitric oxide metabolic process] which results in increased abundance of Nitric Oxide], in Hippocampus (PMID 34434659)
- astragaloside A inhibits the reaction [[the compound affects nitric oxide metabolic process] which results in increased abundance of Nitric Oxide], in Corpus Striatum (PMID 34434659)
- the compound affects nitric oxide metabolic process, in Brain (PMID 32810514)
- the compound affects nitric oxide metabolic process, in Prefrontal Cortex (PMID 34434659)
- the compound affects nitric oxide metabolic process, in Hippocampus (PMID 34434659)
- the compound affects nitric oxide metabolic process, in Corpus Striatum (PMID 34434659)
- the compound affects nitric oxide metabolic process, in Eye (PMID 32172062)
- the compound affects nitric oxide metabolic process, in Kidney (PMID 30641872)
- the compound affects nitric oxide metabolic process, in Liver (PMID 30641872)
- [the compound affects nitric oxide metabolic process] which results in decreased abundance of Nitric Oxide, in Brain (PMID 32810514)
- [the compound affects nitric oxide metabolic process] which results in decreased abundance of Nitric Oxide, in Eye (PMID 32172062)
- [the compound affects nitric oxide metabolic process] which results in increased abundance of Nitric Oxide, in Prefrontal Cortex (PMID 34434659)
- [the compound affects nitric oxide metabolic process] which results in increased abundance of Nitric Oxide, in Hippocampus (PMID 34434659)
- [the compound affects nitric oxide metabolic process] which results in increased abundance of Nitric Oxide, in Corpus Striatum (PMID 34434659)
- [the compound affects nitric oxide metabolic process] which results in increased abundance of Nitric Oxide, in Kidney (PMID 30641872)
- [the compound affects nitric oxide metabolic process] which results in increased abundance of Nitric Oxide, in Liver (PMID 30641872)
- [the compound co-treated with Dietary Fats co-treated with Resveratrol] results in increased nitric oxide metabolic process, in Plasma (PMID 31489946)
- [[the compound co-treated with Dietary Fats co-treated with Resveratrol] results in increased nitric oxide metabolic process] which results in increased abundance of N,N-dimethylarginine, in Plasma (PMID 31489946)
- [the compound co-treated with Dietary Fats] results in increased nitric oxide metabolic process, in Plasma (PMID 31489946)
- [the compound co-treated with Dietary Fats] results in increased nitric oxide metabolic process, in Urine (PMID 31489946)
- [[the compound co-treated with Dietary Fats] results in increased nitric oxide metabolic process] which results in decreased abundance of Nitric Oxide, in Urine (PMID 31489946)
- [[the compound co-treated with Dietary Fats] results in increased nitric oxide metabolic process] which results in increased abundance of N,N-dimethylarginine, in Plasma (PMID 31489946)
- [[the compound co-treated with Dietary Fats] results in increased nitric oxide metabolic process] which results in increased abundance of symmetric dimethylarginine, in Plasma (PMID 31489946)
- [the compound co-treated with NG-Nitroarginine Methyl Ester] affects nitric oxide metabolic process, in Brain (PMID 32810514)
- [the compound co-treated with NG-Nitroarginine Methyl Ester] affects nitric oxide metabolic process, in Eye (PMID 32172062)
- [[the compound co-treated with NG-Nitroarginine Methyl Ester] affects nitric oxide metabolic process] which results in decreased abundance of Nitric Oxide, in Brain (PMID 32810514)
- [[the compound co-treated with NG-Nitroarginine Methyl Ester] affects nitric oxide metabolic process] which results in decreased abundance of Nitric Oxide, in Eye (PMID 32172062)
- the compound promotes the reaction [[NG-Nitroarginine Methyl Ester affects nitric oxide metabolic process] which results in decreased abundance of Nitric Oxide], in Plasma (PMID 34797181)
- the compound results in increased nitric oxide metabolic process, in Plasma (PMID 31489946)
- the compound results in increased nitric oxide metabolic process, in Urine (PMID 31489946)
- [the compound results in increased nitric oxide metabolic process] which results in decreased abundance of Nitric Oxide, in Urine (PMID 31489946)
- [the compound results in increased nitric oxide metabolic process] which results in increased abundance of symmetric dimethylarginine, in Plasma (PMID 31489946)
- naringin inhibits the reaction [[the compound affects nitric oxide metabolic process] which results in decreased abundance of Nitric Oxide], in Brain (PMID 32810514)
- naringin inhibits the reaction [[the compound affects nitric oxide metabolic process] which results in decreased abundance of Nitric Oxide], in Eye (PMID 32172062)
- naringin inhibits the reaction [[[the compound co-treated with NG-Nitroarginine Methyl Ester] affects nitric oxide metabolic process] which results in decreased abundance of Nitric Oxide], in Brain (PMID 32810514)
- Resveratrol inhibits the reaction [[the compound co-treated with Dietary Fats] results in increased nitric oxide metabolic process], in Urine (PMID 31489946)
- Resveratrol inhibits the reaction [[[the compound co-treated with Dietary Fats] results in increased nitric oxide metabolic process] which results in decreased abundance of Nitric Oxide], in Urine (PMID 31489946)
- Resveratrol inhibits the reaction [the compound results in increased nitric oxide metabolic process], in Urine (PMID 31489946)
- Resveratrol inhibits the reaction [[the compound results in increased nitric oxide metabolic process] which results in decreased abundance of Nitric Oxide], in Urine (PMID 31489946)
- Saponins inhibits the reaction [[the compound affects nitric oxide metabolic process] which results in increased abundance of Nitric Oxide], in Prefrontal Cortex (PMID 34434659)
- Saponins inhibits the reaction [[the compound affects nitric oxide metabolic process] which results in increased abundance of Nitric Oxide], in Hippocampus (PMID 34434659)
- Saponins inhibits the reaction [[the compound affects nitric oxide metabolic process] which results in increased abundance of Nitric Oxide], in Corpus Striatum (PMID 34434659)
- the compound results in increased nitric-oxide synthase activity, in Ovary (PMID 33967032)
- the compound results in increased nitric-oxide synthase activity, in Hippocampus (PMID 32629208)
- the compound results in increased nuclear estrogen receptor activity, in Dentate Gyrus (PMID 28255459)
- the compound results in increased olfactory behavior, in Olfactory Pathways (PMID 30185693)
- the compound results in decreased osteoblast differentiation, in Trabecular Meshwork (PMID 34097993)
- the compound results in increased ovarian follicle atresia, in Ovary (PMID 37448361)
- the compound affects ovarian follicle development, in Ovary (PMID 24051130, 24625398)
- the compound affects ovarian follicle development, in Ovarian Follicle (PMID 37108581)
- the compound results in decreased ovarian follicle development, in Ovary (PMID 27208089)
- the compound results in decreased ovarian follicle development, in Ovary, Corpus Luteum (PMID 31424294)
- the compound results in decreased pericyte cell differentiation, in Pituitary Gland, Anterior, Pericytes (PMID 34884472)
- [the compound results in decreased pericyte cell differentiation] which results in decreased expression of CSPG4 protein, in Pituitary Gland, Anterior, Pericytes (PMID 34884472)
- the compound results in decreased peristalsis, in Duodenum (PMID 25884437)
- Methylene Blue inhibits the reaction [the compound results in decreased peristalsis], in Duodenum (PMID 25884437)
- Nitroprusside promotes the reaction [the compound results in decreased peristalsis], in Duodenum (PMID 25884437)
- Phentolamine inhibits the reaction [the compound results in decreased peristalsis], in Duodenum (PMID 25884437)
- the compound promotes the reaction [[NG-Nitroarginine Methyl Ester results in increased phospholipid catabolic process] which results in decreased abundance of Phospholipids], in Liver (PMID 38029875)
- the compound affects phospholipid homeostasis, in Liver (PMID 35890622)
- [the compound affects phospholipid homeostasis] which affects the abundance of Phospholipids, in Liver (PMID 33243495)
- [the compound affects phospholipid homeostasis] which results in decreased abundance of Phospholipids, in Liver (PMID 35890622)
- the compound promotes the reaction [[NG-Nitroarginine Methyl Ester affects phospholipid homeostasis] which results in decreased abundance of Phospholipids], in Kidney (PMID 37718616)
- the compound affects plasma lipoprotein particle assembly, in Blood (PMID 30057697)
- [the compound affects plasma lipoprotein particle assembly] which results in decreased abundance of Cholesterol, HDL, in Blood (PMID 30057697)
- [the compound affects plasma lipoprotein particle assembly] which results in increased abundance of Cholesterol, LDL, in Blood (PMID 30057697)
- [Sodium Selenite co-treated with alpha-Tocopherol] inhibits the reaction [the compound affects plasma lipoprotein particle assembly], in Blood (PMID 30057697)
- [Sodium Selenite co-treated with alpha-Tocopherol] inhibits the reaction [[the compound affects plasma lipoprotein particle assembly] which results in decreased abundance of Cholesterol, HDL], in Blood (PMID 30057697)
- [Sodium Selenite co-treated with alpha-Tocopherol] inhibits the reaction [[the compound affects plasma lipoprotein particle assembly] which results in increased abundance of Cholesterol, LDL], in Blood (PMID 30057697)
- the compound analog affects polysaccharide metabolic process, in Uterus (PMID 33582552)
- [the compound analog affects polysaccharide metabolic process] which results in decreased abundance of Polysaccharides, in Uterus (PMID 33582552)
- Resveratrol inhibits the reaction [[the compound analog affects polysaccharide metabolic process] which results in decreased abundance of Polysaccharides], in Uterus (PMID 33582552)
- 18alpha-glycyrrhetinic acid inhibits the reaction [the compound results in increased positive regulation of activation of Janus kinase activity], in Brain (PMID 35699857)
- the compound results in increased positive regulation of activation of Janus kinase activity, in Brain (PMID 35699857)
- the compound results in increased positive regulation of adipose tissue development, in Intra-Abdominal Fat (PMID 27806752)
- [Gonadotropins, Equine co-treated with the compound] results in increased positive regulation of antral ovarian follicle growth, in Ovary (PMID 28648634)
- 4-nonylphenol promotes the reaction [the compound results in increased positive regulation of apoptotic DNA fragmentation], in Testis (PMID 30228064)
- the compound promotes the reaction [4-nonylphenol results in increased positive regulation of apoptotic DNA fragmentation], in Testis (PMID 30228064)
- the compound results in increased positive regulation of apoptotic DNA fragmentation, in Ovary (PMID 28959593)
- the compound results in increased positive regulation of apoptotic DNA fragmentation, in Testis (PMID 30228064)
- the compound results in increased positive regulation of apoptotic process, in Seminiferous Tubules (PMID 25181051)
- the compound results in increased positive regulation of apoptotic process, in Testis, Germ Cells (PMID 27539358)
- the compound results in increased positive regulation of apoptotic process, in Liver (PMID 27925325, 33847390, 35887390)
- the compound results in increased positive regulation of apoptotic process, in PC12 Cells (PMID 29552716, 38006930)
- the compound results in increased positive regulation of apoptotic process, in Hippocampus (PMID 35648353)
- the compound results in increased positive regulation of apoptotic process, in Neocortex (PMID 35648353)
- the compound results in increased positive regulation of apoptotic process, in Testis (PMID 35567931, 37682394)
- the compound results in increased positive regulation of apoptotic process, in Testis, Leydig Cells, Cell Line, Tumor (PMID 37105472)
- the compound results in increased positive regulation of apoptotic process, in Pancreas, Islets of Langerhans, Cell Line, Tumor (PMID 38844119)
- cyanidin-3-O-beta-glucopyranoside inhibits the reaction [the compound results in increased positive regulation of apoptotic process], in Testis, Leydig Cells, Cell Line, Tumor (PMID 37105472)
- protocatechuic acid inhibits the reaction [the compound results in increased positive regulation of apoptotic process], in Testis, Leydig Cells, Cell Line, Tumor (PMID 37105472)
- Zinc Oxide inhibits the reaction [the compound results in increased positive regulation of apoptotic process], in Testis (PMID 37682394)
- the compound results in increased positive regulation of arginase activity, in Penis (PMID 32428650)
- naringin inhibits the reaction [the compound results in increased positive regulation of arginase activity], in Penis (PMID 32428650)
- naringin inhibits the reaction [[NG-Nitroarginine Methyl Ester co-treated with the compound] results in increased positive regulation of arginase activity], in Penis (PMID 32428650)
- [NG-Nitroarginine Methyl Ester co-treated with the compound] results in increased positive regulation of arginase activity, in Penis (PMID 32428650)
- the compound inhibits the reaction [Potassium Chloride results in increased positive regulation of artery smooth muscle contraction], in Aorta (PMID 30298846)
- [Calcitriol co-treated with the compound] results in increased positive regulation of ATP biosynthetic process, in Granulosa Cells, Cells, Cultured (PMID 30194976)
- the compound results in increased positive regulation of ATP-dependent activity, in Penis (PMID 32428650)
- naringin inhibits the reaction [the compound results in increased positive regulation of ATP-dependent activity], in Penis (PMID 32428650)
- naringin inhibits the reaction [[NG-Nitroarginine Methyl Ester co-treated with the compound] results in increased positive regulation of ATP-dependent activity], in Penis (PMID 32428650)
- [NG-Nitroarginine Methyl Ester co-treated with the compound] results in increased positive regulation of ATP-dependent activity, in Penis (PMID 32428650)
- [the compound co-treated with 4-nonylphenol] results in increased positive regulation of autophagosome assembly, in Testis (PMID 30228064)
- the compound results in increased positive regulation of autophagosome assembly, in PC12 Cells (PMID 38006930)
- the compound results in increased positive regulation of autophagy, in Testis, Germ Cells (PMID 27539358)
- the compound results in increased positive regulation of autophagy, in PC12 Cells (PMID 38006930)
- the compound results in increased positive regulation of behavioral fear response, in Olfactory Pathways (PMID 30185693)
- the compound affects positive regulation of blood pressure, in Cardiovascular System (PMID 33315269)
- Nigella sativa oil inhibits the reaction [the compound affects positive regulation of blood pressure], in Cardiovascular System (PMID 33315269)
- thymoquinone inhibits the reaction [the compound affects positive regulation of blood pressure], in Cardiovascular System (PMID 33315269)
- 1-(6-((3-methoxyestra-1,3,5(10)-trien-17-yl)amino)hexyl)-1H-pyrrole-2,5-dione inhibits the reaction [the compound results in increased positive regulation of calcium ion import across plasma membrane], in Testis (PMID 29476780)
- 2-(2-amino-3-methoxyphenyl)-4H-1-benzopyran-4-one inhibits the reaction [the compound results in increased positive regulation of calcium ion import across plasma membrane], in Testis (PMID 29476780)
- 3-((3-trifluoromethyl)phenyl)-5-((3-carboxyphenyl)methylene)-2-thioxo-4-thiazolidinone inhibits the reaction [the compound results in increased positive regulation of calcium ion import across plasma membrane], in Testis (PMID 29476780)
- 9-anthroic acid inhibits the reaction [the compound results in increased positive regulation of calcium ion import across plasma membrane], in Testis (PMID 29476780)
- the compound results in increased positive regulation of calcium ion import across plasma membrane, in Testis (PMID 29476780)
- Dantrolene promotes the reaction [the compound results in increased positive regulation of calcium ion import across plasma membrane], in Testis (PMID 29476780)
- KT 5720 inhibits the reaction [the compound results in increased positive regulation of calcium ion import across plasma membrane], in Testis (PMID 29476780)
- N-(2-(4-bromocinnamylamino)ethyl)-5-isoquinolinesulfonamide inhibits the reaction [the compound results in increased positive regulation of calcium ion import across plasma membrane], in Testis (PMID 29476780)
- Ouabain promotes the reaction [the compound results in increased positive regulation of calcium ion import across plasma membrane], in Testis (PMID 29476780)
- Ro 32-0432 inhibits the reaction [the compound results in increased positive regulation of calcium ion import across plasma membrane], in Testis (PMID 29476780)
- SB 239063 inhibits the reaction [the compound results in increased positive regulation of calcium ion import across plasma membrane], in Testis (PMID 29476780)
- Thapsigargin inhibits the reaction [the compound results in increased positive regulation of calcium ion import across plasma membrane], in Testis (PMID 29476780)
- the compound inhibits the reaction [3-Pyridinecarboxylic acid, 1,4-dihydro-2,6-dimethyl-5-nitro-4-(2-(trifluoromethyl)phenyl)-, Methyl ester results in increased positive regulation of calcium ion transmembrane transport via high voltage-gated calcium channel], in Embryo, Mammalian, Aorta, Thoracic, Muscle, Smooth, Vascular, Cell Line (PMID 30298846)
- [the compound co-treated with 4-nonylphenol] results in increased positive regulation of cell death, in Seminiferous Epithelium (PMID 30228064)
- the compound results in increased positive regulation of cell death, in Ovarian Follicle, Ovum (PMID 28959593)
- Amiodarone inhibits the reaction [the compound results in increased positive regulation of cell population proliferation], in Pituitary Gland, Cell Line, Tumor (PMID 29146198)
- the compound analog results in increased positive regulation of cell population proliferation, in Pituitary Gland, Cell Line (PMID 30099086)
- the compound inhibits the reaction [Triiodothyronine results in increased positive regulation of cell population proliferation], in Pituitary Gland, Cell Line, Tumor (PMID 29146198)
- the compound promotes the reaction [Triiodothyronine results in increased positive regulation of cell population proliferation], in Pituitary Gland, Cell Line (PMID 30099086)
- the compound results in increased positive regulation of cell population proliferation, in Liver, Kupffer Cells (PMID 28959593)
- the compound results in increased positive regulation of cell population proliferation, in Pituitary Gland, Cell Line (PMID 30099086)
- the compound results in increased positive regulation of cell population proliferation, in Pituitary Gland, Cell Line, Tumor (PMID 29146198)
- [Estradiol co-treated with the compound] promotes the reaction [Triiodothyronine results in increased positive regulation of cell population proliferation], in Pituitary Gland, Cell Line (PMID 30099086)
- [Estradiol co-treated with the compound] results in increased positive regulation of cell population proliferation, in Pituitary Gland, Cell Line (PMID 30099086)
- the compound results in increased positive regulation of cellular extravasation, in Ovary (PMID 28959593)
- the compound results in increased positive regulation of cellular extravasation, in Uterus (PMID 28959593)
- the compound results in increased positive regulation of cellular extravasation, in Liver, Leukocytes (PMID 30057697)
- [Sodium Selenite co-treated with alpha-Tocopherol] inhibits the reaction [the compound results in increased positive regulation of cellular extravasation], in Liver, Leukocytes (PMID 30057697)
- [the compound results in increased positive regulation of cholesterol biosynthetic process] which results in increased abundance of Cholesterol, in Liver, Hepatocytes (PMID 38029875)
- the compound results in increased positive regulation of collagen fibril organization, in Liver (PMID 27925325)
- the compound results in increased positive regulation of corticosterone secretion, in Serum (PMID 26209791)
- the compound inhibits the reaction [Dihydrotestosterone results in increased positive regulation of dendritic spine development], in Hippocampus, Neurons, Cells, Cultured (PMID 29278848)
- the compound inhibits the reaction [Estradiol results in increased positive regulation of dendritic spine development], in Hippocampus, Neurons, Cells, Cultured (PMID 29278848)
- the compound results in increased positive regulation of dendritic spine development, in Hippocampus, Neurons, Cells, Cultured (PMID 29278848)
- Fulvestrant inhibits the reaction [the compound results in increased positive regulation of dendritic spine development], in Hippocampus, Neurons, Cells, Cultured (PMID 29278848)
- SB 203580 inhibits the reaction [the compound results in increased positive regulation of dendritic spine development], in Hippocampus, Neurons, Cells, Cultured (PMID 29278848)
- U 0126 inhibits the reaction [the compound results in increased positive regulation of dendritic spine development], in Hippocampus, Neurons, Cells, Cultured (PMID 29278848)
- the compound results in increased positive regulation of DNA catabolic process, in Testis (PMID 35005817)
- [the compound results in increased positive regulation of DNA catabolic process] which results in increased oxidation of Deoxyribonucleotides, in Testis (PMID 35005817)
- the compound results in increased positive regulation of eating behavior, in Liver, Hepatocytes (PMID 30057697)
- the compound results in increased positive regulation of epithelial cell proliferation, in Prostate, Epithelium (PMID 26260748)
- Genistein inhibits the reaction [the compound results in increased positive regulation of epithelial cell proliferation], in Prostate, Epithelium (PMID 26260748)
- the compound results in increased positive regulation of epithelial to mesenchymal transition, in Prostate (PMID 29323181)
- the compound results in increased positive regulation of ERK1 and ERK2 cascade, in Dentate Gyrus (PMID 28255459)
- [the compound results in increased positive regulation of ERK1 and ERK2 cascade] which results in increased positive regulation of long-term synaptic potentiation, in Dentate Gyrus (PMID 28255459)

Compound: bisphenol A (MeSH C006780)
